Enzyme: Fas-activated serine/threonine kinase
EC 2.7.11.8
Class: Transferases > Transferring phosphorus-containing groups > Protein-serine/threonine kinases
Systematic name: ATP:[Fas-activated serine/threonine protein] phosphotransferase
Also called: FAST; FASTK; STK10

Reaction
ATP + [Fas-activated serine/threonine protein] = ADP + [Fas-activated serine/threonine phosphoprotein]

Reactions in KEGG
ATP + Protein <=> ADP + Phosphoprotein (R00162)

Substrates
ATP; [Fas-activated serine/threonine protein]

Products
ADP; [Fas-activated serine/threonine phosphoprotein]

Comment
This enzyme is activated during Fas-mediated apoptosis. Following Fas ligation, the enzyme, which is constitutively phosphorylated, is dephosphorylated, and it is the dephosphorylated form that causes phosphorylation of TIA-1, a nuclear RNA-binding protein. Phosphorylation of TIA-1 precedes the onset of DNA fragmentation.

Orthologs
Fas-activated serine/threonine kinase (FASTK, K08290): human FASTK

History
EC 2.7.11.8 created 2005 (EC 2.7.1.37 part-incorporated 2005)

References
Tian Q et al. Fas-activated serine/threonine kinase (FAST) phosphorylates TIA-1 during Fas-mediated apoptosis. J Exp Med 182:865-74 (1995) PMID:7544399
Li W et al. FAST is a survival protein that senses mitochondrial stress and modulates TIA-1-regulated changes in protein expression. Mol Cell Biol 24:10718-32 (2004) PMID:15572676
